# HGD deficiency
KEGG variant 3081v1, Homo sapiens
Type: Loss of function
Gene: HGD  homogentisate 1,2-dioxygenase

Variations:
mutations; OmimVar: 607474

Networks:
Phenylalanine and tyrosine metabolism (nt06016)

Diseases:
Alkaptonuria (H00163)

References:
Vilboux T et al. Mutation spectrum of homogentisic acid oxidase (HGD) in alkaptonuria. Hum Mutat 30:1611-9 (2009) PMID:19862842
